Organism: Homo sapiens

Receptors in cell-cell communication lists:
1. PPARA (Peroxisome proliferator-activated receptor alpha): listed by CellPhoneDB v5; Signaling by Dehydroepiandrosterone; ligand-receptor
2. PPARD (Peroxisome proliferator-activated receptor delta): listed by CellPhoneDB v5; Signaling by Dehydroepiandrosterone; ligand-receptor
3. PPARG (Peroxisome proliferator-activated receptor gamma): listed by CellPhoneDB v5; Signaling by Dehydroepiandrosterone; ligand-receptor

Ligand: DHEAsulfate (made or released through SULT1E1)